# Alpha-ketoglutarate dehydrogenase complex deficiency
KEGG disease H02006
Category: Inherited metabolic disorder, Mitochondrial disease

The alpha-ketoglutarate dehydrogenase complex (KGDHC) deficiency is a rare autosomal recessive disorder, most often presenting with severe encephalopathy and hyperlactatemia with neonatal onset. KGDHC is mitochondrial enzyme complex, and functions in the TCA cycle. This enzymatic complex is made up of three subunits, encoded by OGDH, DLST, and DLD, respectively. The E3 subunit, encoded by DLD, is common to two other enzymatic complexes, namely pyruvate dehydrogenase complex and branched-chain ketoacid dehydrogenase complex. It has also been reported that reductions in the KGDHC occur in a number of neurodegenerative disorders including Alzheimer's disease.

Genes
* OGDH (oxoglutarate dehydrogenase)
* DLD (dihydrolipoamide dehydrogenase)

Pathways
* Citrate cycle (TCA cycle) (hsa00020)

Networks
* Citrate cycle and pyruvate metabolism (nt06031)

Parent group
* Diseases of the tricarboxylic acid cycle
* Mitochondrial disease

Subgroups
* Dihydrolipoamide dehydrogenase deficiency
* Yoon-Bellen neurodevelopmental syndrome

Classification
* Human diseases in ICD-11 classification > 05 Endocrine, nutritional or metabolic diseases > Metabolic disorders > Inborn errors of metabolism > 5C53  Inborn errors of energy metabolism
* Pathway-based classification of diseases > Carbohydrate metabolism > nt06031  Citrate cycle and pyruvate metabolism

Cross-references
* ICD-11: 5C53.1
* MeSH: C536582
* OMIM: 203740

References
* Odievre MH et al. A novel mutation in the dihydrolipoamide dehydrogenase E3 subunit gene (DLD) resulting in an atypical form of alpha-ketoglutarate dehydrogenase deficiency. Hum Mutat 25:323-4 (2005) doi:10.1002/humu.9319
* Gibson GE et al. The alpha-ketoglutarate dehydrogenase complex in neurodegeneration. Neurochem Int 36:97-112 (2000) doi:10.1016/S0197-0186(99)00114-X
* Guffon N et al. 2-Ketoglutarate dehydrogenase deficiency, a rare cause of primary hyperlactataemia: report of a new case. J Inherit Metab Dis 16:821-30 (1993) PMID:8295396
